Reactions recorded in HMDB (Homo sapiens)

2-(3-hydroxyphenyl)-8-[3,4,5-trihydroxy-6-(hydroxymethyl)oxan-2-yl]-3,4-dihydro-2H-1-benzopyran-3,5,7-triol = ({3,4,5-trihydroxy-6-[3,5,7-trihydroxy-2-(3-hydroxyphenyl)-3,4-dihydro-2H-1-benzopyran-8-yl]oxan-2-yl}methoxy)sulfonic acid
2-(3-hydroxyphenyl)-8-[3,4,5-trihydroxy-6-(hydroxymethyl)oxan-2-yl]-3,4-dihydro-2H-1-benzopyran-3,5,7-triol = [4,5-dihydroxy-2-(hydroxymethyl)-6-[3,5,7-trihydroxy-2-(3-hydroxyphenyl)-3,4-dihydro-2H-1-benzopyran-8-yl]oxan-3-yl]oxidanesulfonic acid
2-(3-hydroxyphenyl)-8-[3,4,5-trihydroxy-6-(hydroxymethyl)oxan-2-yl]-3,4-dihydro-2H-1-benzopyran-3,5,7-triol = [3,5-dihydroxy-2-(hydroxymethyl)-6-[3,5,7-trihydroxy-2-(3-hydroxyphenyl)-3,4-dihydro-2H-1-benzopyran-8-yl]oxan-4-yl]oxidanesulfonic acid
2-(3-hydroxyphenyl)-8-[3,4,5-trihydroxy-6-(hydroxymethyl)oxan-2-yl]-3,4-dihydro-2H-1-benzopyran-3,5,7-triol = [4,5-dihydroxy-6-(hydroxymethyl)-2-[3,5,7-trihydroxy-2-(3-hydroxyphenyl)-3,4-dihydro-2H-1-benzopyran-8-yl]oxan-3-yl]oxidanesulfonic acid
2-(3-hydroxyphenyl)-8-[3,4,5-trihydroxy-6-(hydroxymethyl)oxan-2-yl]-3,4-dihydro-2H-1-benzopyran-3,5,6,7-tetrol = 3,4,5-trihydroxy-6-(3-{3,5,6,7-tetrahydroxy-8-[3,4,5-trihydroxy-6-(hydroxymethyl)oxan-2-yl]-3,4-dihydro-2H-1-benzopyran-2-yl}phenoxy)oxane-2-carboxylic acid
2-(3-hydroxyphenyl)-8-[3,4,5-trihydroxy-6-(hydroxymethyl)oxan-2-yl]-3,4-dihydro-2H-1-benzopyran-3,5,6,7-tetrol = 3,4,5-trihydroxy-6-{[3,5,6-trihydroxy-2-(3-hydroxyphenyl)-8-[3,4,5-trihydroxy-6-(hydroxymethyl)oxan-2-yl]-3,4-dihydro-2H-1-benzopyran-7-yl]oxy}oxane-2-carboxylic acid
2-(3-hydroxyphenyl)-8-[3,4,5-trihydroxy-6-(hydroxymethyl)oxan-2-yl]-3,4-dihydro-2H-1-benzopyran-3,5,6,7-tetrol = (3-{3,5,6,7-tetrahydroxy-8-[3,4,5-trihydroxy-6-(hydroxymethyl)oxan-2-yl]-3,4-dihydro-2H-1-benzopyran-2-yl}phenyl)oxidanesulfonic acid
2-(3-hydroxyphenyl)-8-[3,4,5-trihydroxy-6-(hydroxymethyl)oxan-2-yl]-3,4-dihydro-2H-1-benzopyran-3,5,6,7-tetrol = ({3,4,5-trihydroxy-6-[3,5,6,7-tetrahydroxy-2-(3-hydroxyphenyl)-3,4-dihydro-2H-1-benzopyran-8-yl]oxan-2-yl}methoxy)sulfonic acid
2-(3-hydroxyphenyl)-8-[3,4,5-trihydroxy-6-(hydroxymethyl)oxan-2-yl]-3,4-dihydro-2H-1-benzopyran-3,5,6,7-tetrol = [4,5-dihydroxy-2-(hydroxymethyl)-6-[3,5,6,7-tetrahydroxy-2-(3-hydroxyphenyl)-3,4-dihydro-2H-1-benzopyran-8-yl]oxan-3-yl]oxidanesulfonic acid
2-(3-hydroxyphenyl)-8-[3,4,5-trihydroxy-6-(hydroxymethyl)oxan-2-yl]-3,4-dihydro-2H-1-benzopyran-3,5,6,7-tetrol = [3,5-dihydroxy-2-(hydroxymethyl)-6-[3,5,6,7-tetrahydroxy-2-(3-hydroxyphenyl)-3,4-dihydro-2H-1-benzopyran-8-yl]oxan-4-yl]oxidanesulfonic acid
2-(3-hydroxyphenyl)-8-[3,4,5-trihydroxy-6-(hydroxymethyl)oxan-2-yl]-3,4-dihydro-2H-1-benzopyran-3,5,6,7-tetrol = [4,5-dihydroxy-6-(hydroxymethyl)-2-[3,5,6,7-tetrahydroxy-2-(3-hydroxyphenyl)-3,4-dihydro-2H-1-benzopyran-8-yl]oxan-3-yl]oxidanesulfonic acid
8-[3,4,5-trihydroxy-6-(hydroxymethyl)oxan-2-yl]-2-(2,4,5-trihydroxyphenyl)-3,4-dihydro-2H-1-benzopyran-3,5,7-triol = 2-(2,5-dihydroxy-4-methoxyphenyl)-8-[3,4,5-trihydroxy-6-(hydroxymethyl)oxan-2-yl]-3,4-dihydro-2H-1-benzopyran-3,5,7-triol
4-[2-(3,4-dihydroxyphenyl)-3,5,7-trihydroxy-3,4-dihydro-2H-1-benzopyran-8-yl]-2-(3-hydroxyphenyl)-6-[3,4,5-trihydroxy-6-(hydroxymethyl)oxan-2-yl]-3,4-dihydro-2H-1-benzopyran-3,5,7-triol = 6-(3-{4-[2-(3,4-dihydroxyphenyl)-3,5,7-trihydroxy-3,4-dihydro-2H-1-benzopyran-8-yl]-3,5,7-trihydroxy-6-[3,4,5-trihydroxy-6-(hydroxymethyl)oxan-2-yl]-3,4-dihydro-2H-1-benzopyran-2-yl}phenoxy)-3,4,5-trihydroxyoxane-2-carboxylic acid
4-[2-(3,4-dihydroxyphenyl)-3,5,7-trihydroxy-3,4-dihydro-2H-1-benzopyran-8-yl]-2-(3-hydroxyphenyl)-6-[3,4,5-trihydroxy-6-(hydroxymethyl)oxan-2-yl]-3,4-dihydro-2H-1-benzopyran-3,5,7-triol = 3,4,5-trihydroxy-6-(2-hydroxy-5-{3,5,7-trihydroxy-8-[3,5,7-trihydroxy-2-(3-hydroxyphenyl)-6-[3,4,5-trihydroxy-6-(hydroxymethyl)oxan-2-yl]-3,4-dihydro-2H-1-benzopyran-4-yl]-3,4-dihydro-2H-1-benzopyran-2-yl}phenoxy)oxane-2-carboxylic acid
4-[2-(3,4-dihydroxyphenyl)-3,5,7-trihydroxy-3,4-dihydro-2H-1-benzopyran-8-yl]-2-(3-hydroxyphenyl)-6-[3,4,5-trihydroxy-6-(hydroxymethyl)oxan-2-yl]-3,4-dihydro-2H-1-benzopyran-3,5,7-triol = 6-{[2-(3,4-dihydroxyphenyl)-3,5-dihydroxy-8-[3,5,7-trihydroxy-2-(3-hydroxyphenyl)-6-[3,4,5-trihydroxy-6-(hydroxymethyl)oxan-2-yl]-3,4-dihydro-2H-1-benzopyran-4-yl]-3,4-dihydro-2H-1-benzopyran-7-yl]oxy}-3,4,5-trihydroxyoxane-2-carboxylic acid
4-[2-(3,4-dihydroxyphenyl)-3,5,7-trihydroxy-3,4-dihydro-2H-1-benzopyran-8-yl]-2-(3-hydroxyphenyl)-6-[3,4,5-trihydroxy-6-(hydroxymethyl)oxan-2-yl]-3,4-dihydro-2H-1-benzopyran-3,5,7-triol = 6-({4-[2-(3,4-dihydroxyphenyl)-3,5,7-trihydroxy-3,4-dihydro-2H-1-benzopyran-8-yl]-3,7-dihydroxy-2-(3-hydroxyphenyl)-6-[3,4,5-trihydroxy-6-(hydroxymethyl)oxan-2-yl]-3,4-dihydro-2H-1-benzopyran-5-yl}oxy)-3,4,5-trihydroxyoxane-2-carboxylic acid
4-[2-(3,4-dihydroxyphenyl)-3,5,7-trihydroxy-3,4-dihydro-2H-1-benzopyran-8-yl]-2-(3-hydroxyphenyl)-6-[3,4,5-trihydroxy-6-(hydroxymethyl)oxan-2-yl]-3,4-dihydro-2H-1-benzopyran-3,5,7-triol = 6-({4-[2-(3,4-dihydroxyphenyl)-3,5,7-trihydroxy-3,4-dihydro-2H-1-benzopyran-8-yl]-3,5-dihydroxy-2-(3-hydroxyphenyl)-6-[3,4,5-trihydroxy-6-(hydroxymethyl)oxan-2-yl]-3,4-dihydro-2H-1-benzopyran-7-yl}oxy)-3,4,5-trihydroxyoxane-2-carboxylic acid
4-[2-(3,4-dihydroxyphenyl)-3,5,7-trihydroxy-3,4-dihydro-2H-1-benzopyran-8-yl]-2-(3-hydroxyphenyl)-6-[3,4,5-trihydroxy-6-(hydroxymethyl)oxan-2-yl]-3,4-dihydro-2H-1-benzopyran-3,5,7-triol = (3-{4-[2-(3,4-dihydroxyphenyl)-3,5,7-trihydroxy-3,4-dihydro-2H-1-benzopyran-8-yl]-3,5,7-trihydroxy-6-[3,4,5-trihydroxy-6-(hydroxymethyl)oxan-2-yl]-3,4-dihydro-2H-1-benzopyran-2-yl}phenyl)oxidanesulfonic acid
4-[2-(3,4-dihydroxyphenyl)-3,5,7-trihydroxy-3,4-dihydro-2H-1-benzopyran-8-yl]-2-(3-hydroxyphenyl)-6-[3,4,5-trihydroxy-6-(hydroxymethyl)oxan-2-yl]-3,4-dihydro-2H-1-benzopyran-3,5,7-triol = (2-hydroxy-5-{3,5,7-trihydroxy-8-[3,5,7-trihydroxy-2-(3-hydroxyphenyl)-6-[3,4,5-trihydroxy-6-(hydroxymethyl)oxan-2-yl]-3,4-dihydro-2H-1-benzopyran-4-yl]-3,4-dihydro-2H-1-benzopyran-2-yl}phenyl)oxidanesulfonic acid
4-[2-(3,4-dihydroxyphenyl)-3,5,7-trihydroxy-3,4-dihydro-2H-1-benzopyran-8-yl]-2-(3-hydroxyphenyl)-6-[3,4,5-trihydroxy-6-(hydroxymethyl)oxan-2-yl]-3,4-dihydro-2H-1-benzopyran-3,5,7-triol = [(6-{4-[2-(3,4-dihydroxyphenyl)-3,5,7-trihydroxy-3,4-dihydro-2H-1-benzopyran-8-yl]-3,5,7-trihydroxy-2-(3-hydroxyphenyl)-3,4-dihydro-2H-1-benzopyran-6-yl}-3,4,5-trihydroxyoxan-2-yl)methoxy]sulfonic acid
4-[2-(3,4-dihydroxyphenyl)-3,5,7-trihydroxy-3,4-dihydro-2H-1-benzopyran-8-yl]-2-(3-hydroxyphenyl)-6-[3,4,5-trihydroxy-6-(hydroxymethyl)oxan-2-yl]-3,4-dihydro-2H-1-benzopyran-3,5,7-triol = {4-[2-(3,4-dihydroxyphenyl)-3,5,7-trihydroxy-3,4-dihydro-2H-1-benzopyran-8-yl]-5,7-dihydroxy-2-(3-hydroxyphenyl)-6-[3,4,5-trihydroxy-6-(hydroxymethyl)oxan-2-yl]-3,4-dihydro-2H-1-benzopyran-3-yl}oxidanesulfonic acid
4-[2-(3,4-dihydroxyphenyl)-3,5,7-trihydroxy-3,4-dihydro-2H-1-benzopyran-8-yl]-2-(3-hydroxyphenyl)-6-[3,4,5-trihydroxy-6-(hydroxymethyl)oxan-2-yl]-3,4-dihydro-2H-1-benzopyran-3,5,7-triol = (6-{4-[2-(3,4-dihydroxyphenyl)-3,5,7-trihydroxy-3,4-dihydro-2H-1-benzopyran-8-yl]-3,5,7-trihydroxy-2-(3-hydroxyphenyl)-3,4-dihydro-2H-1-benzopyran-6-yl}-4,5-dihydroxy-2-(hydroxymethyl)oxan-3-yl)oxidanesulfonic acid
4-[2-(3,4-dihydroxyphenyl)-3,5,7-trihydroxy-3,4-dihydro-2H-1-benzopyran-8-yl]-2-(3-hydroxyphenyl)-6-[3,4,5-trihydroxy-6-(hydroxymethyl)oxan-2-yl]-3,4-dihydro-2H-1-benzopyran-3,5,7-triol = (2-{4-[2-(3,4-dihydroxyphenyl)-3,5,7-trihydroxy-3,4-dihydro-2H-1-benzopyran-8-yl]-3,5,7-trihydroxy-2-(3-hydroxyphenyl)-3,4-dihydro-2H-1-benzopyran-6-yl}-3,5-dihydroxy-6-(hydroxymethyl)oxan-4-yl)oxidanesulfonic acid
4-[2-(3,4-dihydroxyphenyl)-3,5,7-trihydroxy-3,4-dihydro-2H-1-benzopyran-8-yl]-2-(3-hydroxyphenyl)-6-[3,4,5-trihydroxy-6-(hydroxymethyl)oxan-2-yl]-3,4-dihydro-2H-1-benzopyran-3,5,7-triol = (2-{4-[2-(3,4-dihydroxyphenyl)-3,5,7-trihydroxy-3,4-dihydro-2H-1-benzopyran-8-yl]-3,5,7-trihydroxy-2-(3-hydroxyphenyl)-3,4-dihydro-2H-1-benzopyran-6-yl}-4,5-dihydroxy-6-(hydroxymethyl)oxan-3-yl)oxidanesulfonic acid
4-[2-(3,4-dihydroxyphenyl)-3,5,7-trihydroxy-3,4-dihydro-2H-1-benzopyran-8-yl]-2-(3-hydroxyphenyl)-6-[3,4,5-trihydroxy-6-(hydroxymethyl)oxan-2-yl]-3,4-dihydro-2H-1-benzopyran-3,5,7-triol = 2-(3-hydroxyphenyl)-4-[3,5,7-trihydroxy-2-(4-hydroxy-3-methoxyphenyl)-3,4-dihydro-2H-1-benzopyran-8-yl]-6-[3,4,5-trihydroxy-6-(hydroxymethyl)oxan-2-yl]-3,4-dihydro-2H-1-benzopyran-3,5,7-triol
2-(3,4-dihydroxyphenyl)-4-[3,5,7-trihydroxy-2-(3-hydroxyphenyl)-3,4-dihydro-2H-1-benzopyran-8-yl]-6-[3,4,5-trihydroxy-6-(hydroxymethyl)oxan-2-yl]-3,4-dihydro-2H-1-benzopyran-3,5,7-triol = 3,4,5-trihydroxy-6-(2-hydroxy-5-{3,5,7-trihydroxy-4-[3,5,7-trihydroxy-2-(3-hydroxyphenyl)-3,4-dihydro-2H-1-benzopyran-8-yl]-6-[3,4,5-trihydroxy-6-(hydroxymethyl)oxan-2-yl]-3,4-dihydro-2H-1-benzopyran-2-yl}phenoxy)oxane-2-carboxylic acid
2-(3,4-dihydroxyphenyl)-4-[3,5,7-trihydroxy-2-(3-hydroxyphenyl)-3,4-dihydro-2H-1-benzopyran-8-yl]-6-[3,4,5-trihydroxy-6-(hydroxymethyl)oxan-2-yl]-3,4-dihydro-2H-1-benzopyran-3,5,7-triol = 3,4,5-trihydroxy-6-(2-hydroxy-4-{3,5,7-trihydroxy-4-[3,5,7-trihydroxy-2-(3-hydroxyphenyl)-3,4-dihydro-2H-1-benzopyran-8-yl]-6-[3,4,5-trihydroxy-6-(hydroxymethyl)oxan-2-yl]-3,4-dihydro-2H-1-benzopyran-2-yl}phenoxy)oxane-2-carboxylic acid
2-(3,4-dihydroxyphenyl)-4-[3,5,7-trihydroxy-2-(3-hydroxyphenyl)-3,4-dihydro-2H-1-benzopyran-8-yl]-6-[3,4,5-trihydroxy-6-(hydroxymethyl)oxan-2-yl]-3,4-dihydro-2H-1-benzopyran-3,5,7-triol = 6-(3-{8-[2-(3,4-dihydroxyphenyl)-3,5,7-trihydroxy-6-[3,4,5-trihydroxy-6-(hydroxymethyl)oxan-2-yl]-3,4-dihydro-2H-1-benzopyran-4-yl]-3,5,7-trihydroxy-3,4-dihydro-2H-1-benzopyran-2-yl}phenoxy)-3,4,5-trihydroxyoxane-2-carboxylic acid
2-(3,4-dihydroxyphenyl)-4-[3,5,7-trihydroxy-2-(3-hydroxyphenyl)-3,4-dihydro-2H-1-benzopyran-8-yl]-6-[3,4,5-trihydroxy-6-(hydroxymethyl)oxan-2-yl]-3,4-dihydro-2H-1-benzopyran-3,5,7-triol = 6-({8-[2-(3,4-dihydroxyphenyl)-3,5,7-trihydroxy-6-[3,4,5-trihydroxy-6-(hydroxymethyl)oxan-2-yl]-3,4-dihydro-2H-1-benzopyran-4-yl]-3,5-dihydroxy-2-(3-hydroxyphenyl)-3,4-dihydro-2H-1-benzopyran-7-yl}oxy)-3,4,5-trihydroxyoxane-2-carboxylic acid
2-(3,4-dihydroxyphenyl)-4-[3,5,7-trihydroxy-2-(3-hydroxyphenyl)-3,4-dihydro-2H-1-benzopyran-8-yl]-6-[3,4,5-trihydroxy-6-(hydroxymethyl)oxan-2-yl]-3,4-dihydro-2H-1-benzopyran-3,5,7-triol = 6-{[2-(3,4-dihydroxyphenyl)-3,7-dihydroxy-4-[3,5,7-trihydroxy-2-(3-hydroxyphenyl)-3,4-dihydro-2H-1-benzopyran-8-yl]-6-[3,4,5-trihydroxy-6-(hydroxymethyl)oxan-2-yl]-3,4-dihydro-2H-1-benzopyran-5-yl]oxy}-3,4,5-trihydroxyoxane-2-carboxylic acid
2-(3,4-dihydroxyphenyl)-4-[3,5,7-trihydroxy-2-(3-hydroxyphenyl)-3,4-dihydro-2H-1-benzopyran-8-yl]-6-[3,4,5-trihydroxy-6-(hydroxymethyl)oxan-2-yl]-3,4-dihydro-2H-1-benzopyran-3,5,7-triol = 6-{[2-(3,4-dihydroxyphenyl)-3,5-dihydroxy-4-[3,5,7-trihydroxy-2-(3-hydroxyphenyl)-3,4-dihydro-2H-1-benzopyran-8-yl]-6-[3,4,5-trihydroxy-6-(hydroxymethyl)oxan-2-yl]-3,4-dihydro-2H-1-benzopyran-7-yl]oxy}-3,4,5-trihydroxyoxane-2-carboxylic acid
2-(3,4-dihydroxyphenyl)-4-[3,5,7-trihydroxy-2-(3-hydroxyphenyl)-3,4-dihydro-2H-1-benzopyran-8-yl]-6-[3,4,5-trihydroxy-6-(hydroxymethyl)oxan-2-yl]-3,4-dihydro-2H-1-benzopyran-3,5,7-triol = (2-hydroxy-5-{3,5,7-trihydroxy-4-[3,5,7-trihydroxy-2-(3-hydroxyphenyl)-3,4-dihydro-2H-1-benzopyran-8-yl]-6-[3,4,5-trihydroxy-6-(hydroxymethyl)oxan-2-yl]-3,4-dihydro-2H-1-benzopyran-2-yl}phenyl)oxidanesulfonic acid
2-(3,4-dihydroxyphenyl)-4-[3,5,7-trihydroxy-2-(3-hydroxyphenyl)-3,4-dihydro-2H-1-benzopyran-8-yl]-6-[3,4,5-trihydroxy-6-(hydroxymethyl)oxan-2-yl]-3,4-dihydro-2H-1-benzopyran-3,5,7-triol = (3-{8-[2-(3,4-dihydroxyphenyl)-3,5,7-trihydroxy-6-[3,4,5-trihydroxy-6-(hydroxymethyl)oxan-2-yl]-3,4-dihydro-2H-1-benzopyran-4-yl]-3,5,7-trihydroxy-3,4-dihydro-2H-1-benzopyran-2-yl}phenyl)oxidanesulfonic acid
2-(3,4-dihydroxyphenyl)-4-[3,5,7-trihydroxy-2-(3-hydroxyphenyl)-3,4-dihydro-2H-1-benzopyran-8-yl]-6-[3,4,5-trihydroxy-6-(hydroxymethyl)oxan-2-yl]-3,4-dihydro-2H-1-benzopyran-3,5,7-triol = ({6-[2-(3,4-dihydroxyphenyl)-3,5,7-trihydroxy-4-[3,5,7-trihydroxy-2-(3-hydroxyphenyl)-3,4-dihydro-2H-1-benzopyran-8-yl]-3,4-dihydro-2H-1-benzopyran-6-yl]-3,4,5-trihydroxyoxan-2-yl}methoxy)sulfonic acid
2-(3,4-dihydroxyphenyl)-4-[3,5,7-trihydroxy-2-(3-hydroxyphenyl)-3,4-dihydro-2H-1-benzopyran-8-yl]-6-[3,4,5-trihydroxy-6-(hydroxymethyl)oxan-2-yl]-3,4-dihydro-2H-1-benzopyran-3,5,7-triol = [2-(3,4-dihydroxyphenyl)-5,7-dihydroxy-4-[3,5,7-trihydroxy-2-(3-hydroxyphenyl)-3,4-dihydro-2H-1-benzopyran-8-yl]-6-[3,4,5-trihydroxy-6-(hydroxymethyl)oxan-2-yl]-3,4-dihydro-2H-1-benzopyran-3-yl]oxidanesulfonic acid
2-(3,4-dihydroxyphenyl)-4-[3,5,7-trihydroxy-2-(3-hydroxyphenyl)-3,4-dihydro-2H-1-benzopyran-8-yl]-6-[3,4,5-trihydroxy-6-(hydroxymethyl)oxan-2-yl]-3,4-dihydro-2H-1-benzopyran-3,5,7-triol = {6-[2-(3,4-dihydroxyphenyl)-3,5,7-trihydroxy-4-[3,5,7-trihydroxy-2-(3-hydroxyphenyl)-3,4-dihydro-2H-1-benzopyran-8-yl]-3,4-dihydro-2H-1-benzopyran-6-yl]-4,5-dihydroxy-2-(hydroxymethyl)oxan-3-yl}oxidanesulfonic acid
2-(3,4-dihydroxyphenyl)-4-[3,5,7-trihydroxy-2-(3-hydroxyphenyl)-3,4-dihydro-2H-1-benzopyran-8-yl]-6-[3,4,5-trihydroxy-6-(hydroxymethyl)oxan-2-yl]-3,4-dihydro-2H-1-benzopyran-3,5,7-triol = {2-[2-(3,4-dihydroxyphenyl)-3,5,7-trihydroxy-4-[3,5,7-trihydroxy-2-(3-hydroxyphenyl)-3,4-dihydro-2H-1-benzopyran-8-yl]-3,4-dihydro-2H-1-benzopyran-6-yl]-3,5-dihydroxy-6-(hydroxymethyl)oxan-4-yl}oxidanesulfonic acid
2-(3,4-dihydroxyphenyl)-4-[3,5,7-trihydroxy-2-(3-hydroxyphenyl)-3,4-dihydro-2H-1-benzopyran-8-yl]-6-[3,4,5-trihydroxy-6-(hydroxymethyl)oxan-2-yl]-3,4-dihydro-2H-1-benzopyran-3,5,7-triol = {2-[2-(3,4-dihydroxyphenyl)-3,5,7-trihydroxy-4-[3,5,7-trihydroxy-2-(3-hydroxyphenyl)-3,4-dihydro-2H-1-benzopyran-8-yl]-3,4-dihydro-2H-1-benzopyran-6-yl]-4,5-dihydroxy-6-(hydroxymethyl)oxan-3-yl}oxidanesulfonic acid
2-(3,4-dihydroxyphenyl)-4-[3,5,7-trihydroxy-2-(3-hydroxyphenyl)-3,4-dihydro-2H-1-benzopyran-8-yl]-6-[3,4,5-trihydroxy-6-(hydroxymethyl)oxan-2-yl]-3,4-dihydro-2H-1-benzopyran-3,5,7-triol = 2-(4-hydroxy-3-methoxyphenyl)-4-[3,5,7-trihydroxy-2-(3-hydroxyphenyl)-3,4-dihydro-2H-1-benzopyran-8-yl]-6-[3,4,5-trihydroxy-6-(hydroxymethyl)oxan-2-yl]-3,4-dihydro-2H-1-benzopyran-3,5,7-triol
2-(3-hydroxyphenyl)-4-[3,5,7-trihydroxy-2-(3-hydroxyphenyl)-3,4-dihydro-2H-1-benzopyran-8-yl]-6-[3,4,5-trihydroxy-6-(hydroxymethyl)oxan-2-yl]-3,4-dihydro-2H-1-benzopyran-3,5,7-triol = 3,4,5-trihydroxy-6-(3-{3,5,7-trihydroxy-4-[3,5,7-trihydroxy-2-(3-hydroxyphenyl)-3,4-dihydro-2H-1-benzopyran-8-yl]-6-[3,4,5-trihydroxy-6-(hydroxymethyl)oxan-2-yl]-3,4-dihydro-2H-1-benzopyran-2-yl}phenoxy)oxane-2-carboxylic acid
2-(3-hydroxyphenyl)-4-[3,5,7-trihydroxy-2-(3-hydroxyphenyl)-3,4-dihydro-2H-1-benzopyran-8-yl]-6-[3,4,5-trihydroxy-6-(hydroxymethyl)oxan-2-yl]-3,4-dihydro-2H-1-benzopyran-3,5,7-triol = 3,4,5-trihydroxy-6-(3-{3,5,7-trihydroxy-8-[3,5,7-trihydroxy-2-(3-hydroxyphenyl)-6-[3,4,5-trihydroxy-6-(hydroxymethyl)oxan-2-yl]-3,4-dihydro-2H-1-benzopyran-4-yl]-3,4-dihydro-2H-1-benzopyran-2-yl}phenoxy)oxane-2-carboxylic acid
2-(3-hydroxyphenyl)-4-[3,5,7-trihydroxy-2-(3-hydroxyphenyl)-3,4-dihydro-2H-1-benzopyran-8-yl]-6-[3,4,5-trihydroxy-6-(hydroxymethyl)oxan-2-yl]-3,4-dihydro-2H-1-benzopyran-3,5,7-triol = 6-{[3,5-dihydroxy-2-(3-hydroxyphenyl)-8-[3,5,7-trihydroxy-2-(3-hydroxyphenyl)-6-[3,4,5-trihydroxy-6-(hydroxymethyl)oxan-2-yl]-3,4-dihydro-2H-1-benzopyran-4-yl]-3,4-dihydro-2H-1-benzopyran-7-yl]oxy}-3,4,5-trihydroxyoxane-2-carboxylic acid
2-(3-hydroxyphenyl)-4-[3,5,7-trihydroxy-2-(3-hydroxyphenyl)-3,4-dihydro-2H-1-benzopyran-8-yl]-6-[3,4,5-trihydroxy-6-(hydroxymethyl)oxan-2-yl]-3,4-dihydro-2H-1-benzopyran-3,5,7-triol = 6-{[3,7-dihydroxy-2-(3-hydroxyphenyl)-4-[3,5,7-trihydroxy-2-(3-hydroxyphenyl)-3,4-dihydro-2H-1-benzopyran-8-yl]-6-[3,4,5-trihydroxy-6-(hydroxymethyl)oxan-2-yl]-3,4-dihydro-2H-1-benzopyran-5-yl]oxy}-3,4,5-trihydroxyoxane-2-carboxylic acid
2-(3-hydroxyphenyl)-4-[3,5,7-trihydroxy-2-(3-hydroxyphenyl)-3,4-dihydro-2H-1-benzopyran-8-yl]-6-[3,4,5-trihydroxy-6-(hydroxymethyl)oxan-2-yl]-3,4-dihydro-2H-1-benzopyran-3,5,7-triol = 6-{[3,5-dihydroxy-2-(3-hydroxyphenyl)-4-[3,5,7-trihydroxy-2-(3-hydroxyphenyl)-3,4-dihydro-2H-1-benzopyran-8-yl]-6-[3,4,5-trihydroxy-6-(hydroxymethyl)oxan-2-yl]-3,4-dihydro-2H-1-benzopyran-7-yl]oxy}-3,4,5-trihydroxyoxane-2-carboxylic acid
2-(3-hydroxyphenyl)-4-[3,5,7-trihydroxy-2-(3-hydroxyphenyl)-3,4-dihydro-2H-1-benzopyran-8-yl]-6-[3,4,5-trihydroxy-6-(hydroxymethyl)oxan-2-yl]-3,4-dihydro-2H-1-benzopyran-3,5,7-triol = (3-{3,5,7-trihydroxy-4-[3,5,7-trihydroxy-2-(3-hydroxyphenyl)-3,4-dihydro-2H-1-benzopyran-8-yl]-6-[3,4,5-trihydroxy-6-(hydroxymethyl)oxan-2-yl]-3,4-dihydro-2H-1-benzopyran-2-yl}phenyl)oxidanesulfonic acid
2-(3-hydroxyphenyl)-4-[3,5,7-trihydroxy-2-(3-hydroxyphenyl)-3,4-dihydro-2H-1-benzopyran-8-yl]-6-[3,4,5-trihydroxy-6-(hydroxymethyl)oxan-2-yl]-3,4-dihydro-2H-1-benzopyran-3,5,7-triol = (3-{3,5,7-trihydroxy-8-[3,5,7-trihydroxy-2-(3-hydroxyphenyl)-6-[3,4,5-trihydroxy-6-(hydroxymethyl)oxan-2-yl]-3,4-dihydro-2H-1-benzopyran-4-yl]-3,4-dihydro-2H-1-benzopyran-2-yl}phenyl)oxidanesulfonic acid
2-(3-hydroxyphenyl)-4-[3,5,7-trihydroxy-2-(3-hydroxyphenyl)-3,4-dihydro-2H-1-benzopyran-8-yl]-6-[3,4,5-trihydroxy-6-(hydroxymethyl)oxan-2-yl]-3,4-dihydro-2H-1-benzopyran-3,5,7-triol = ({3,4,5-trihydroxy-6-[3,5,7-trihydroxy-2-(3-hydroxyphenyl)-4-[3,5,7-trihydroxy-2-(3-hydroxyphenyl)-3,4-dihydro-2H-1-benzopyran-8-yl]-3,4-dihydro-2H-1-benzopyran-6-yl]oxan-2-yl}methoxy)sulfonic acid
2-(3-hydroxyphenyl)-4-[3,5,7-trihydroxy-2-(3-hydroxyphenyl)-3,4-dihydro-2H-1-benzopyran-8-yl]-6-[3,4,5-trihydroxy-6-(hydroxymethyl)oxan-2-yl]-3,4-dihydro-2H-1-benzopyran-3,5,7-triol = [5,7-dihydroxy-2-(3-hydroxyphenyl)-4-[3,5,7-trihydroxy-2-(3-hydroxyphenyl)-3,4-dihydro-2H-1-benzopyran-8-yl]-6-[3,4,5-trihydroxy-6-(hydroxymethyl)oxan-2-yl]-3,4-dihydro-2H-1-benzopyran-3-yl]oxidanesulfonic acid
2-(3-hydroxyphenyl)-4-[3,5,7-trihydroxy-2-(3-hydroxyphenyl)-3,4-dihydro-2H-1-benzopyran-8-yl]-6-[3,4,5-trihydroxy-6-(hydroxymethyl)oxan-2-yl]-3,4-dihydro-2H-1-benzopyran-3,5,7-triol = [4,5-dihydroxy-2-(hydroxymethyl)-6-[3,5,7-trihydroxy-2-(3-hydroxyphenyl)-4-[3,5,7-trihydroxy-2-(3-hydroxyphenyl)-3,4-dihydro-2H-1-benzopyran-8-yl]-3,4-dihydro-2H-1-benzopyran-6-yl]oxan-3-yl]oxidanesulfonic acid
2-(3-hydroxyphenyl)-4-[3,5,7-trihydroxy-2-(3-hydroxyphenyl)-3,4-dihydro-2H-1-benzopyran-8-yl]-6-[3,4,5-trihydroxy-6-(hydroxymethyl)oxan-2-yl]-3,4-dihydro-2H-1-benzopyran-3,5,7-triol = [3,5-dihydroxy-2-(hydroxymethyl)-6-[3,5,7-trihydroxy-2-(3-hydroxyphenyl)-4-[3,5,7-trihydroxy-2-(3-hydroxyphenyl)-3,4-dihydro-2H-1-benzopyran-8-yl]-3,4-dihydro-2H-1-benzopyran-6-yl]oxan-4-yl]oxidanesulfonic acid
2-(3-hydroxyphenyl)-4-[3,5,7-trihydroxy-2-(3-hydroxyphenyl)-3,4-dihydro-2H-1-benzopyran-8-yl]-6-[3,4,5-trihydroxy-6-(hydroxymethyl)oxan-2-yl]-3,4-dihydro-2H-1-benzopyran-3,5,7-triol = [4,5-dihydroxy-6-(hydroxymethyl)-2-[3,5,7-trihydroxy-2-(3-hydroxyphenyl)-4-[3,5,7-trihydroxy-2-(3-hydroxyphenyl)-3,4-dihydro-2H-1-benzopyran-8-yl]-3,4-dihydro-2H-1-benzopyran-6-yl]oxan-3-yl]oxidanesulfonic acid
4-[2-(3,4-dihydroxyphenyl)-3,5,7-trihydroxy-3,4-dihydro-2H-1-benzopyran-8-yl]-2-(3-hydroxyphenyl)-8-[3,4,5-trihydroxy-6-(hydroxymethyl)oxan-2-yl]-3,4-dihydro-2H-1-benzopyran-3,5,7-triol = 6-(3-{4-[2-(3,4-dihydroxyphenyl)-3,5,7-trihydroxy-3,4-dihydro-2H-1-benzopyran-8-yl]-3,5,7-trihydroxy-8-[3,4,5-trihydroxy-6-(hydroxymethyl)oxan-2-yl]-3,4-dihydro-2H-1-benzopyran-2-yl}phenoxy)-3,4,5-trihydroxyoxane-2-carboxylic acid
4-[2-(3,4-dihydroxyphenyl)-3,5,7-trihydroxy-3,4-dihydro-2H-1-benzopyran-8-yl]-2-(3-hydroxyphenyl)-8-[3,4,5-trihydroxy-6-(hydroxymethyl)oxan-2-yl]-3,4-dihydro-2H-1-benzopyran-3,5,7-triol = 6-({4-[2-(3,4-dihydroxyphenyl)-3,5,7-trihydroxy-3,4-dihydro-2H-1-benzopyran-8-yl]-3,5-dihydroxy-2-(3-hydroxyphenyl)-8-[3,4,5-trihydroxy-6-(hydroxymethyl)oxan-2-yl]-3,4-dihydro-2H-1-benzopyran-7-yl}oxy)-3,4,5-trihydroxyoxane-2-carboxylic acid
4-[2-(3,4-dihydroxyphenyl)-3,5,7-trihydroxy-3,4-dihydro-2H-1-benzopyran-8-yl]-2-(3-hydroxyphenyl)-8-[3,4,5-trihydroxy-6-(hydroxymethyl)oxan-2-yl]-3,4-dihydro-2H-1-benzopyran-3,5,7-triol = 6-({4-[2-(3,4-dihydroxyphenyl)-3,5,7-trihydroxy-3,4-dihydro-2H-1-benzopyran-8-yl]-3,7-dihydroxy-2-(3-hydroxyphenyl)-8-[3,4,5-trihydroxy-6-(hydroxymethyl)oxan-2-yl]-3,4-dihydro-2H-1-benzopyran-5-yl}oxy)-3,4,5-trihydroxyoxane-2-carboxylic acid
4-[2-(3,4-dihydroxyphenyl)-3,5,7-trihydroxy-3,4-dihydro-2H-1-benzopyran-8-yl]-2-(3-hydroxyphenyl)-8-[3,4,5-trihydroxy-6-(hydroxymethyl)oxan-2-yl]-3,4-dihydro-2H-1-benzopyran-3,5,7-triol = 3,4,5-trihydroxy-6-(2-hydroxy-5-{3,5,7-trihydroxy-8-[3,5,7-trihydroxy-2-(3-hydroxyphenyl)-8-[3,4,5-trihydroxy-6-(hydroxymethyl)oxan-2-yl]-3,4-dihydro-2H-1-benzopyran-4-yl]-3,4-dihydro-2H-1-benzopyran-2-yl}phenoxy)oxane-2-carboxylic acid
4-[2-(3,4-dihydroxyphenyl)-3,5,7-trihydroxy-3,4-dihydro-2H-1-benzopyran-8-yl]-2-(3-hydroxyphenyl)-8-[3,4,5-trihydroxy-6-(hydroxymethyl)oxan-2-yl]-3,4-dihydro-2H-1-benzopyran-3,5,7-triol = 6-{[2-(3,4-dihydroxyphenyl)-3,5-dihydroxy-8-[3,5,7-trihydroxy-2-(3-hydroxyphenyl)-8-[3,4,5-trihydroxy-6-(hydroxymethyl)oxan-2-yl]-3,4-dihydro-2H-1-benzopyran-4-yl]-3,4-dihydro-2H-1-benzopyran-7-yl]oxy}-3,4,5-trihydroxyoxane-2-carboxylic acid
4-[2-(3,4-dihydroxyphenyl)-3,5,7-trihydroxy-3,4-dihydro-2H-1-benzopyran-8-yl]-2-(3-hydroxyphenyl)-8-[3,4,5-trihydroxy-6-(hydroxymethyl)oxan-2-yl]-3,4-dihydro-2H-1-benzopyran-3,5,7-triol = (3-{4-[2-(3,4-dihydroxyphenyl)-3,5,7-trihydroxy-3,4-dihydro-2H-1-benzopyran-8-yl]-3,5,7-trihydroxy-8-[3,4,5-trihydroxy-6-(hydroxymethyl)oxan-2-yl]-3,4-dihydro-2H-1-benzopyran-2-yl}phenyl)oxidanesulfonic acid
4-[2-(3,4-dihydroxyphenyl)-3,5,7-trihydroxy-3,4-dihydro-2H-1-benzopyran-8-yl]-2-(3-hydroxyphenyl)-8-[3,4,5-trihydroxy-6-(hydroxymethyl)oxan-2-yl]-3,4-dihydro-2H-1-benzopyran-3,5,7-triol = (2-hydroxy-5-{3,5,7-trihydroxy-8-[3,5,7-trihydroxy-2-(3-hydroxyphenyl)-8-[3,4,5-trihydroxy-6-(hydroxymethyl)oxan-2-yl]-3,4-dihydro-2H-1-benzopyran-4-yl]-3,4-dihydro-2H-1-benzopyran-2-yl}phenyl)oxidanesulfonic acid
4-[2-(3,4-dihydroxyphenyl)-3,5,7-trihydroxy-3,4-dihydro-2H-1-benzopyran-8-yl]-2-(3-hydroxyphenyl)-8-[3,4,5-trihydroxy-6-(hydroxymethyl)oxan-2-yl]-3,4-dihydro-2H-1-benzopyran-3,5,7-triol = [(6-{4-[2-(3,4-dihydroxyphenyl)-3,5,7-trihydroxy-3,4-dihydro-2H-1-benzopyran-8-yl]-3,5,7-trihydroxy-2-(3-hydroxyphenyl)-3,4-dihydro-2H-1-benzopyran-8-yl}-3,4,5-trihydroxyoxan-2-yl)methoxy]sulfonic acid
4-[2-(3,4-dihydroxyphenyl)-3,5,7-trihydroxy-3,4-dihydro-2H-1-benzopyran-8-yl]-2-(3-hydroxyphenyl)-8-[3,4,5-trihydroxy-6-(hydroxymethyl)oxan-2-yl]-3,4-dihydro-2H-1-benzopyran-3,5,7-triol = {4-[2-(3,4-dihydroxyphenyl)-3,5,7-trihydroxy-3,4-dihydro-2H-1-benzopyran-8-yl]-5,7-dihydroxy-2-(3-hydroxyphenyl)-8-[3,4,5-trihydroxy-6-(hydroxymethyl)oxan-2-yl]-3,4-dihydro-2H-1-benzopyran-3-yl}oxidanesulfonic acid